Class: enzyme

Ligands:
- ERK inhibitor II (inhibitor, inhibition; pKi 6.4; human; PMID 16139248)
- MK-8353 (inhibitor, inhibition, selective; pIC50 7.6; human; PMID 29467321)
- ravoxertinib (inhibitor, inhibition, selective; pIC50 8.2-8.5; human; PMID 27227380)
- sonvuterkib (inhibitor, inhibition; pIC50 8.9; human)
- ulixertinib (inhibitor, inhibition; pIC50 9.5; human; PMID 25977981)

Target: mitogen-activated protein kinase 3
Family: ERK subfamily
Genes: human MAPK3; mouse Mapk3; rat Mapk3